MNXR172468: reaction in the MetaNetX namespace

Reaction: Diadenosine pentaphosphate + H2O = adenosine 5'-tetraphosphate + AMP
Not balanced or not checked.
EC numbers: 3.6.1

The same reaction in each source database:
- SABIO-RK 14632: H2O + Diadenosine pentaphosphate = AMP + Adenosine 5'-tetraphosphate
